NCOR1, nuclear receptor corepressor 1 (Homo sapiens)

Lipid-related gene in the LIPID MAPS Proteome Database (LMP006026). Gene ID 9611. UniProt O75376.

Synonyms: N-CoR; N-CoR1; PPP1R109; TRAC1; hN-CoR
Alternate names: nuclear receptor corepressor 1; nuclear receptor co-repressor 1; protein phosphatase 1, regulatory subunit 109; thyroid hormone- and retinoic acid receptor-associated corepressor 1
Map Location: 17p11.2
Summary: This gene encodes a protein that mediates ligand-independent transcription repression of thyroid-hormone and retinoic-acid receptors by promoting chromatin condensation and preventing access of the transcription machinery. It is part of a complex which also includes histone deacetylases and transcriptional regulators similar to the yeast protein Sin3p. This gene is located between the Charcot-Marie-Tooth and Smith-Magenis syndrome critical regions on chromosome 17. Alternate splicing results in multiple transcript variants. Pseudogenes of this gene are found on chromosomes 17 and 20.[provided by RefSeq, Jun 2010]
Function: Mediates transcriptional repression by certain nuclear receptors. Part of a complex which promotes histone deacetylation and the formation of repressive chromatin structures which may impede the access of basal transcription factors. Participates in the transcriptional repressor activity produced by BCL6.
Ptm: Ubiquitinated; mediated by SIAH2 and leading to its subsequent proteasomal degradation.
Similarity: Belongs to the N-CoR nuclear receptor corepressors family.
Similarity: Contains 2 SANT domains. {ECO
Subcellular Location: Nucleus {ECO
Subunit: Forms a large corepressor complex that contains SIN3A/B and histone deacetylases HDAC1 and HDAC2. This complex associates with the thyroid receptor (TR) and the retinoid acid receptor (RAR) in the absence of ligand. Interacts directly with RARA; the interaction is facilitated with RARA trimethylation. Component of the N-Cor repressor complex, at least composed of CBFA2T3, HEXIM1, NCOR1, NCOR2, HDAC3, TBL1X, TBL1XR1, CORO2A and GPS2. Interacts with ZBTB33; the interaction serves to recruit the N-CoR complex to promoter regions containing methylated CpG dinucleotides. Interacts with TRIM28 and KDM3A. Interacts (via the RD1 domain) with BAZ1A (via its N-terminal); the interaction corepresses a number of NCOR1-regulated genes. Interacts with BCL6, C1D, DACH1, HEXIM1, HDAC7, RORA, RORC, SAP30, SIAH2, SIN3A and SIN3B. May interact with DEAF1. Interacts with RXRA. {ECO
KEGG pathways: Thyroid hormone signaling pathway
Reactome pathways: HDACs deacetylate histones; Transcriptional activation of mitochondrial biogenesis
GO function: chromatin binding (IEA); histone deacetylase binding (IPI); histone deacetylase regulator activity (IEA); nuclear hormone receptor binding (IPI); RNA polymerase II activating transcription factor binding (IPI); sequence-specific DNA binding (IEA); sequence-specific DNA binding transcription factor activity (IEA); transcription corepressor activity (IMP); transcription regulatory region DNA binding (ISS)
GO process: CD4-positive, CD25-positive, alpha-beta regulatory T cell differentiation (IEA); cellular lipid metabolic process (TAS); cholesterol homeostasis (IEA); chromatin modification (IEA); circadian regulation of gene expression (IEA); definitive erythrocyte differentiation (IEA); gene expression (TAS); negative regulation of JNK cascade (IDA); negative regulation of phosphatidylinositol 3-kinase signaling (IEA); negative regulation of transcription from RNA polymerase II promoter (IMP); Notch signaling pathway (TAS); positive regulation of histone deacetylation (IEA); regulation of fatty acid transport (IC); regulation of glycolytic process by negative regulation of transcription from RNA polymerase II promoter (IMP); regulation of lipid transport by negative regulation of transcription from RNA polymerase II promoter (IMP); regulation of multicellular organism growth (IEA); small molecule metabolic process (TAS); spindle assembly (IMP); thalamus development (IEA); transcription, DNA-templated (TAS); transcription from RNA polymerase II promoter (TAS); transcription initiation from RNA polymerase II promoter (TAS); transforming growth factor beta receptor signaling pathway (TAS)
GO component: cytoplasm (IEA); membrane (IDA); nuclear chromatin (IDA); nucleoplasm (TAS); nucleus (IC); spindle microtubule (IDA); transcriptional repressor complex (IDA); transcription factor complex (IEA)
Domains: Homeodomain-like; SANT domain; SANT/Myb domain